Curated chemical-gene interactions, Comparative Toxicogenomics Database
Organism: Musca domestica

The compound results in decreased activity of protein:
- ACHE (PMID 27988393)

Interactions in context:
- ACHE protein mutant form affects the susceptibility to the compound (PMID 22129396)
- ACHE protein mutant form results in decreased susceptibility to the compound (PMID 11563981)
- Carbaryl promotes the reaction [the compound results in decreased activity of ACHE protein] (PMID 27988393)
- the compound promotes the reaction [Carbaryl results in decreased activity of ACHE protein] (PMID 27988393)

Compound: malaoxon (MeSH C100082)
